DDAH2
Organism: Homo sapiens
Identifier: O95865
Protein name: Putative hydrolase DDAH2

Regulation collected from pathway and interaction resources:
- TBK1 (Serine/threonine-protein kinase TBK1) inhibits DDAH2 [PhosphoSite, SIGNOR; PMID 33850055]
- Signalling regulators without a cited paper, each activates DDAH2: CCNA1, CCNE1, CDK2, CDKN1A, CHEK2, E2F1, EGF, FANCM, GATA1, IL3, PIK3CA, S100P, TEP1, TFDP1 [Wang]
- Signalling regulators without a cited paper, each inhibits DDAH2: CCND1, IFNA1 [Wang]
- AR (Androgen receptor) regulates transcription of DDAH2 [HTRIdb; PMID 20610535]
- Phosphorylation at Thr203 by TBK1 [PhosphoSite, SIGNOR; PMID 33850055]
- Phosphorylation at Thr211 by TBK1 [PhosphoSite, SIGNOR; PMID 33850055]
- Phosphorylation at Ser245 by TBK1 [PhosphoSite, SIGNOR; PMID 33850055]
- Phosphorylation at Ser253 by TBK1 [PhosphoSite, SIGNOR; PMID 33850055]
- Binding partners, no direction known: TRIP13 [HPRD, HuRI, IntAct, SPIKE; PMID 16189514, 19060904, 32296183]

Intercellular roles and location: intracellular, receptor